MNXR114795: 1-(3,4-dimethoxyphenyl)-2-(2-methoxyphenoxy)propane-1,3-diol:hydrogen-peroxide oxidoreductase

Reaction: 1-(3,4-dimethoxyphenyl)-2-(2-methoxyphenoxy)propane-1,3-diol (MNXM162102) + H2O2 (MNXM732620) = 3,4-dimethoxybenzaldehyde (MNXM2607) + guaiacol (MNXM731226) + glycolaldehyde (MNXM734590) + H2O (WATER)
Mass and charge balanced.
EC numbers: 1.11.1.14 (lignin peroxidase)

The same reaction in each source database:
- KEGG R11501 (1-(3,4-dimethoxyphenyl)-2-(2-methoxyphenoxy)propane-1,3-diol:hydrogen-peroxide oxidoreductase): 1-(3,4-Dimethoxyphenyl)-2-(2-methoxyphenoxy)propane-1,3-diol + Hydrogen peroxide <=> Veratraldehyde + o-Methoxyphenol + Glycolaldehyde + H2O
- MetaCyc RXN-17138: 1-(3,4-dimethoxyphenyl)-2-(2-methoxyphenoxy)propane-1,3-diol + hydrogen peroxide => veratraldehyde + guaiacol + H2O + glycolaldehyde
- Rhea 48004: 1-(3,4-dimethoxyphenyl)-2-(2-methoxyphenoxy)propane-1,3-diol + H2O2 = 3,4-dimethoxybenzaldehyde + guaiacol + glycolaldehyde + H2O
- ModelSEED rxn44167: H2O2 + 1-(3,4-dimethoxyphenyl)-2-(2-methoxyphenoxy)propane-1,3-diol = H2O + Glycolaldehyde + Guaiacol + Veratraldehyde
